Glycan: (GalNAc)2 (GlcA)2 (S)1
KEGG glycan G10425

Properties:
  Mass: 856.7
  Composition: (GalNAc)2 (GlcA)2 (S)1

Cross-references:
  CCSD
  GlyTouCan: G32872UB
  JCGGDB: JCGG-STR015335
